Arg1, arginase 1 (Rattus norvegicus)

Lipid-related gene in the LIPID MAPS Proteome Database (LMP012569). Gene ID 29221. UniProt P07824.

Alternate names: arginase-1; arginase, liver; type I arginase; AI type I arginase; liver-type arginase;
Map Location: 1p12
EC Number: 3.5.3.1
Summary: catalyzes the hydrolysis of arginine to ornithine and urea in arginine metabolism; regulates nitric oxide production [RGD, Feb 2006]
Biophysicochemical Properties: Kinetic parameters: KM=1.4 mM for arginine {ECO:0000269 PubMed:12820884, ECO:0000269 PubMed:16266687};
Catalytic Activity: L-arginine + H(2)O = L-ornithine + urea.
Cofactor: Name=Mn(2+); Xref=ChEBI:CHEBI:29035; Evidence={ECO:0000255 PROSITE-ProRule:PRU00742, ECO:0000269 PubMed:12820884, ECO:0000269 PubMed:16266687}; Note=Binds 2 manganese ions per subunit. {ECO:0000255 PROSITE- ProRule:PRU00742, ECO:0000269 PubMed:12820884, ECO:0000269 PubMed:16266687};
Enzyme Regulation: Inactivated by diethyl pyrocarbonate (DEPC).
Induction: By arginine or homoarginine.
Pathway: Nitrogen metabolism; urea cycle; L-ornithine and urea from L-arginine: step 1/1.
Similarity: Belongs to the arginase family. {ECO:0000255 PROSITE- ProRule:PRU00742}.
Subcellular Location: Cytoplasm.
Subunit: Homotrimer. {ECO:0000269 PubMed:15315440, ECO:0000269 PubMed:16266687}.
Tissue Specificity: Detected in liver (at protein level)
KEGG pathways: Amoebiasis; Arginine and proline metabolism; Biosynthesis of amino acids; Metabolic pathways; Polyamine biosynthesis, arginine => ornithine => putrescine; Urea cycle
Reactome pathways: Metabolism; Metabolism of amino acids and derivatives; Urea cycle
GO function: arginase activity (IDA); manganese ion binding (IDA)
GO process: aging (IEP); arginine catabolic process to ornithine (IDA); arginine metabolic process (IDA); cellular response to dexamethasone stimulus (IEP); cellular response to glucagon stimulus (IEP); cellular response to hydrogen peroxide (IEP); cellular response to interleukin-4 (IEP); cellular response to lipopolysaccharide (IEP); cellular response to transforming growth factor beta stimulus (IEP); collagen biosynthetic process (IMP); female pregnancy (IEP); liver development (IEP); lung development (IEP); mammary gland involution (IEP); maternal process involved in female pregnancy (IEP); positive regulation of endothelial cell proliferation (IDA); protein homotrimerization (IDA); regulation of L-arginine import (IDA); response to amine (IEP); response to amino acid (IEP); response to axon injury (IEP); response to cadmium ion (IEP); response to drug (IEP); response to herbicide (IEP); response to lipopolysaccharide (IEP); response to manganese ion (IEP); response to methylmercury (IEP); response to peptide hormone (IEP); response to selenium ion (IEP); response to steroid hormone (IEP); response to vitamin A (IEP); response to vitamin E (IEP); response to wounding (IEP); response to zinc ion (IEP); urea cycle (IDA)
GO component: cytoplasm (IDA); extracellular space (IDA); extracellular vesicular exosome (IEA); mitochondrial outer membrane (IDA); neuronal cell body (IDA); neuron projection (IDA); nucleus (IEA)
Domains: Arginase; Ureohydrolase; Ureohydrolase_Mn_BS; Ureohydrolase_domain